Compound: 2-Acylphloroglucinol 1-O-beta-D-glucoside
KEGG compound C21970

## Reactions
- UDP-glucose + 2-Acylphloroglucinol <=> UDP + 2-Acylphloroglucinol 1-O-beta-D-glucoside (R12160, EC 2.4.1.358)
